PPP4R1 (Homo sapiens): relations recorded in Comparative Toxicogenomics Database
Gene-to-gene relations here were derived automatically, often by joining two papers through a shared chemical. They need not mean that one gene acts on the other.

PPP4R1 has its state changed by AQP7 [PMID 11972053, 32406909]; AQP9 [PMID 11972053, 19341753, 32406909]; AS3MT [PMID 28537708, 32406909]; CTSL [PMID 23968587, 32406909]; GSTO1 [PMID 16930657, 32406909]; PNP [PMID 12928150, 19248796, 32406909]; SLCO1B1 [PMID 16479312, 32406909].
PPP4R1 is affected by N(alpha)-methyl-L-tryptophan [PMID 31054353]; acrolein [PMID 32699268]; all-trans-retinoic acid [PMID 33167477]; alpha-pinene [PMID 32699268]; arsenite(3-) [PMID 32406909]; atrazine [PMID 22378314]; auramine O [PMID 28722353]; benzo[a]pyrene diol epoxide I [PMID 19150397]; caffeine [PMID 35688186]; cobalt dichloride [PMID 19320972]; copper(II) sulfate [PMID 19549813]; decabromodiphenyl ether [PMID 31675489]; folic acid [PMID 21867686]; ivermectin [PMID 32959892]; kojic acid [PMID 16595896]; lead(0) [PMID 28903495]; ozone [PMID 32699268]; paracetamol [PMID 21420995, 33387578]; valproic acid [PMID 17292431, 25979313]; volatile organic compound [PMID 32699268].
PPP4R1 is in a complex with G3BP1.